Organism: multiple species (generic pathway)

Steps (the source gives no order; links and order are inferred where one step's product is used by another):

Step 1: State transition
Inputs: L-Glutamate + ATP
Outputs: ADP + glutamate-5-phosphate
Catalysed by: Glutamyl kinase
Where:
  Glutamyl kinase: family of Aquifex aeolicus VF5 proB; Bacillus subtilis subsp. subtilis str. 168 proB, proJ; Deinococcus radiodurans R1 = ATCC 13939 = DSM 20539 proB; Escherichia coli K-12 proB; Leptospira interrogans serovar Lai str. 56601 proB; Methanosarcina acetivorans C2A proB; Mycobacterium tuberculosis H37Rv proB; Pseudomonas aeruginosa PAO1 proB; Saccharomyces cerevisiae S288C PRO1, YHR033W; Schizosaccharomyces pombe 972h- SPAC17H9.13c; Streptomyces coelicolor A3(2) proB; Synechocystis sp. PCC 6803 substr. Kazusa proB; Thermotoga maritima MSB8 proB
Followed by: step 2

Step 2: State transition
Inputs: NADPH + glutamate-5-phosphate
Outputs: glutamate semialdehyde + NADP
Catalysed by: Glutamate semialdehyde dehydrogenase
Where:
  Glutamate semialdehyde dehydrogenase: family of Aquifex aeolicus VF5 proA; Bacillus subtilis subsp. subtilis str. 168 proA; Deinococcus radiodurans R1 = ATCC 13939 = DSM 20539 proA; Leptospira interrogans serovar Lai str. 56601 proA; Methanosarcina acetivorans C2A proA; Mycobacterium tuberculosis H37Rv proA; Pseudomonas aeruginosa PAO1 proA; Saccharomyces cerevisiae S288C PRO2; Schizosaccharomyces pombe 972h- pro1; Streptomyces coelicolor A3(2) proA; Synechocystis sp. PCC 6803 substr. Kazusa proA2, proA1; Thermotoga maritima MSB8 proA
Followed by: step 3

Step 3: State transition
Inputs: glutamate semialdehyde
Outputs: pyrroline-5-carboxylate + H2O
Followed by: step 4

Step 4: State transition
Inputs: pyrroline-5-carboxylate + NADPH
Outputs: NADP + L-Proline
Catalysed by: Pyrroline-5-carboxylate reductase

These steps make up the pathway: Proline biosynthesis
PANTHER Pathway P02768

The biosynthesis of proline an imino acid critical for protein synthesis.
Website=www.biocyc.org/Ecoli/Pathways/
Reference: Biochemistry (text) Voet and Voet